UDP-N-acetylmuramoyl-L-alanyl-D-gamma-glutamyl-meso-2-6-diaminopimelate (cpd02964) in ModelSEED biochemistry

formula C35H51N7O26P2, charge -4, mass 1047.0; SMILES CC(=O)N[C@H]1[C@@H](OP(=O)([O-])OP(=O)([O-])OC[C@H]2O[C@@H](n3ccc(=O)[nH]c3=O)[C@H](O)[C@@H]2O)O[C@H](CO)[C@@H](O)[C@@H]1O[C@H](C)C(=O)N[C@@H](C)C(=O)N[C@H](CCC(=O)N[C@@H](CCC[C@@H]([NH3+])C(=O)[O-])C(=O)[O-])C(=O)[O-]; InChIKey QUHLBZKCGUXHGP-BHBBPGSKSA-J

Synonyms: UDP-MurNAc-L-Ala-D-Glu-meso-A2pm; UDP-MurNAc-L-Ala-gamma-D-Glu-meso-A2pm; UDP-MurNAc-L-Ala-gamma-D-Glu-meso-DAP; UDP-N-acetyl-alpha-D-muramoyl-L-alanyl-gamma-D-glutamyl-meso-2,6-diaminoheptanedioate; UDP-N-acetyl-alpha-D-muramoyl-L-alanyl-gamma-D-glutamyl-meso-2,6-diaminopimelate; UDP-N-acetyl-alpha-D-muramoyl-L-alanyl-gamma-D-glutamyl-meso-diaminopimelate; UDP-N-acetylmuramoyl-L-alanyl-D-gamma-glutamyl-meso-2,6- diaminopimelate; UDP-N-acetylmuramoyl-L-alanyl-D-gamma-glutamyl-meso-2,6-diamino- heptanedioate

KEGG C04877; MetaCyc UDP-AAGM-DIAMINOHEPTANEDIOATE; ChEBI 83905; BiGG uggmd, ugmd

Formed in:
- ATP + meso-2,6-Diaminopimelate + UDP-N-acetylmuramoyl-L-alanyl-D-glutamate <=> ADP + Phosphate + H+ + UDP-N-acetylmuramoyl-L-alanyl-D-gamma-glutamyl-meso-2-6-diaminopimelate (rxn02011, EC 6.3.2.13)
- ATP + UDP-MurNAc + L-alanine-D-glutamate-meso-2,6-diaminoheptanedioate <=> ADP + Phosphate + H+ + UDP-N-acetylmuramoyl-L-alanyl-D-gamma-glutamyl-meso-2-6-diaminopimelate (rxn09358)
- H2O + UDP-N-acetylmuramoyl-L-alanyl-D-gamma-glutamyl-meso-2,6-diaminopimelate-D-alanine <=> D-Alanine + UDP-N-acetylmuramoyl-L-alanyl-D-gamma-glutamyl-meso-2-6-diaminopimelate (rxn09359)
- ATP + UDP-MurNAc + L-Ala-D-Glu-meso-A2pm <=> ADP + Phosphate + H+ + UDP-N-acetylmuramoyl-L-alanyl-D-gamma-glutamyl-meso-2-6-diaminopimelate (rxn26012, EC 6.3.2.-)
- H2O + UDP-N-acetylmuramoyl-L-Ala-D-gamma-Glu-6-carboxy-L-Lys-D-Ala <=> L-Alanine + UDP-N-acetylmuramoyl-L-alanyl-D-gamma-glutamyl-meso-2-6-diaminopimelate (rxn28612)
- H2O + UDP-N-acetylmuramoyl-L-Ala-D-gamma-Glu-6-carboxy-L-Lys-D-Ala <=> D-Alanine + UDP-N-acetylmuramoyl-L-alanyl-D-gamma-glutamyl-meso-2-6-diaminopimelate (rxn41317)
- ATP + UDP-MurNAc + L-Ala-gamma-D-Glu-Dap <=> ADP + Phosphate + H+ + UDP-N-acetylmuramoyl-L-alanyl-D-gamma-glutamyl-meso-2-6-diaminopimelate (rxn41830, EC 6.3.2.45)
- ATP + UDP-MurNAc + L-alanyl-gamma-D-glutamyl-meso-diaminoheptanedioate <=> ADP + Phosphate + H+ + UDP-N-acetylmuramoyl-L-alanyl-D-gamma-glutamyl-meso-2-6-diaminopimelate (rxn49893)
Consumed in:
- ATP + Ala-Ala + UDP-N-acetylmuramoyl-L-alanyl-D-gamma-glutamyl-meso-2-6-diaminopimelate <=> ADP + Phosphate + H+ + UDP-N-acetylmuramoyl-L-alanyl-D-glutamyl-6-carboxy-L-lysyl-D-alanyl- D-alanine (rxn03164, EC 6.3.2.10, 6.3.2.15)
- ATP + Ala-Ala + UDP-N-acetylmuramoyl-L-alanyl-D-gamma-glutamyl-meso-2-6-diaminopimelate <=> ADP + Phosphate + H+ + UDP-N-acetylmuramoyl-L-Ala-D-gamma-Glu-6-carboxy-L-Lys-(D-Ala)2 (rxn39472)
- ATP + UDP-N-acetylmuramoyl-L-alanyl-D-gamma-glutamyl-meso-2-6-diaminopimelate + D-Alanyl-(R)-lactate <=> ADP + Phosphate + H+ + UDP-N-acetyl-alpha-D-muramoyl-L-alanyl-gamma-D-glutamyl-meso-2,6-diaminopimeloyl-D-alanyl-D-lactate (rxn60487)